MNXR183466: narbomycin,NADPH:oxygen oxidoreductase (pikromycin-forming)

Reaction: novapikromycin (MNXM146300) + 2 NADP(+) (MNXM5) + 2 H2O (WATER) = 2 H(+) (MNXM1) + 2 O2 (MNXM735438) + 2 NADPH (MNXM738702) + narbomycin (MNXM739111)
Mass and charge balanced.
Compounds:
- novapikromycin (MNXM146300; chebi:77351), C28H48NO9, charge 1, SMILES C[C@H]1C(=O)O[C@H]([C@@H](C)O)[C@@](C)(O)/C=C/C(=O)[C@H](C)C[C@H](C)[C@H](O[C@@H]2O[C@H](C)C[C@H]([NH+](C)C)[C@H]2O)[C@@H](C)C1=O
- NADP(+) (MNXM5; chebi:58349), C21H25N7O17P3, charge -3, SMILES NC(=O)C1=CC=C[N+]([C@@H]2O[C@H](COP(=O)([O-])OP(=O)([O-])OC[C@H]3O[C@@H](N4C=NC5=C4N=CN=C5N)[C@H](OP(=O)([O-])[O-])[C@@H]3O)[C@@H](O)[C@H]2O)=C1
- H2O (WATER; mnx:WATER), H2O, charge 0, SMILES [H]O[H]
- H(+) (MNXM1; mnx:PROTON), H, charge 1, SMILES [H+]
- O2 (MNXM735438; chebi:15379), O2, charge 0, SMILES O=O
- NADPH (MNXM738702; chebi:57783), C21H26N7O17P3, charge -4, SMILES NC(=O)C1=CN([C@@H]2O[C@H](COP(=O)([O-])OP(=O)([O-])OC[C@H]3O[C@@H](N4C=NC5=C4N=CN=C5N)[C@H](OP(=O)([O-])[O-])[C@@H]3O)[C@@H](O)[C@H]2O)C=CC1
- narbomycin (MNXM739111; chebi:76801), C28H48NO7, charge 1, SMILES CC[C@H]1OC(=O)[C@H](C)C(=O)[C@H](C)[C@@H](O[C@@H]2O[C@H](C)C[C@H]([NH+](C)C)[C@H]2O)[C@@H](C)C[C@@H](C)C(=O)/C=C/[C@H]1C

The same reaction in each source database:
- ModelSEED rxn40375 (narbomycin,NADPH:oxygen oxidoreductase (pikromycin-forming)): 2 NADPH + 2 O2 + 2 H+ + Narbomycin = 2 H2O + 2 NADP + Novapikromyin
